Data on one enzyme class from the literature (BRENDA) (part 1 of 2)
Reaction: L-lysine + 2-oxoglutarate = (S)-2-amino-6-oxohexanoate + L-glutamate

Reaction and mechanism:
- L-lysine + 2-oxoglutarate = (S)-2-amino-6-oxohexanoate + L-glutamate (characterization of the half and overall reactions); [Flavobacterium] lutescens [Yagi 1991]
- L-lysine + 2-oxoglutarate = (S)-2-amino-6-oxohexanoate + L-glutamate (stereochemistry); [Flavobacterium] lutescens [Tanizawa 1985]

Natural substrates and products:
- L-lysine + 2-oxoglutarate -> (S)-2-amino-6-oxohexanoate + L-glutamate; Mycobacterium tuberculosis, Mycobacterium tuberculosis H37Rv, Mycobacterium tuberculosis ATCC 25618 [Reshma 2017]
- L-lysine + 2-oxoglutarate -> 2-aminoadipate 6-semialdehyde + L-glutamate; [Flavobacterium] lutescens, Cyberlindnera jadinii, Actinomyces sp. [Soda 1968b, Soda 1971, Tanizawa 1985, Yoshimura 1984, Yagi 1980a, Yagi 1980b, Hammer 1992, Yagi 1991, Liras 2009]
- L-lysine + 2-oxoglutarate -> 2-aminoadipate 6-semialdehyde + L-glutamate (first step in biosynthesis of cephalosporins, response of activity to carbon source); Streptomyces clavuligerus [Rius 1997a]
- L-lysine + 2-oxoglutarate -> 2-aminoadipate 6-semialdehyde + L-glutamate (first step of metabolism of lysine); Flavobacterium fuscum [Soda 1968a]
- L-lysine + 2-oxoglutarate -> 2-aminoadipate 6-semialdehyde + L-glutamate (involved in production of L-pipecolic acid); [Flavobacterium] lutescens [Fujii 2002]
- L-lysine + 2-oxoglutarate -> 2-aminoadipate 6-semialdehyde + L-glutamate (study of temporal and spatial distribution of enzyme); Streptomyces clavuligerus [Khetan 2000]
- L-lysine + 2-oxoglutarate -> 2-aminoadipate 6-semialdehyde + L-glutamate (time profile of enzyme activity); Streptomyces clavuligerus, Streptomyces clavuligerus NRRL 3585 [Malmberg 1995]

Substrates and products:
- no substrate: D-lysine, 2-N-acetyl-L-lysine, 2-N-acetyl-L-ornithine, S-(2-aminoethyl)alpha-L-cysteine; [Flavobacterium] lutescens [Soda 1971]
- no substrate: L-ornithine; Saccharopolyspora erythraea, Saccharopolyspora erythraea DSM 40517 [Seo 2016]
- the enzyme is responsible for the formation of 1-piperideine-6-carboxylic acid, which may react with methylglyoxal to generate the acylated N-heterocyclic odorant 2-acetyltetrahydropyridine; Streptomyces clavuligerus [Wu 2007]
- 5-N-acetyl-L-ornithine + 2-oxoglutarate -> 5-(N-acetylamino)-2-oxopentanoate + L-glutamate (4.0% of the activity with L-lysine); [Flavobacterium] lutescens [Soda 1971, Yagi 1991]
- 6-N-acetyl-L-lysine + 2-oxoglutarate -> 6-(N-acetylamino)-2-oxohexanoate + L-glutamate (5.7% of the activity with L-lysine); [Flavobacterium] lutescens [Soda 1971, Yagi 1991]
- L-alanine + 2-oxoglutarate -> pyruvate + L-glutamate (very slow); [Flavobacterium] lutescens [Yoshimura 1984]
- L-lysine + 2-oxoadipate -> 2-aminoadipate 6-semialdehyde + L-homoglutarate (7% of the activity with 2-oxoglutarate); Cyberlindnera jadinii [Hammer 1992]
- L-lysine + 2-oxobutanoate -> 2-aminoadipate 6-semialdehyde + 2-aminobutanoate (0.46% of the activity with 2-oxoglutarate); [Flavobacterium] lutescens [Yagi 1991]
- L-lysine + 2-oxobutanoate -> 2-aminoadipate 6-semialdehyde + 2-aminobutanoate (5.0% of the activity with 2-oxoglutarate); [Flavobacterium] lutescens [Soda 1971]
- L-lysine + 2-oxoglutarate -> (S)-2-amino-6-oxohexanoate + L-glutamate; Mycobacterium tuberculosis, Mycobacterium tuberculosis ATCC 25618, Saccharopolyspora erythraea, Saccharopolyspora erythraea DSM 40517 [Tripathi 2015, Seo 2016]
- L-lysine + 2-oxoglutarate -> 2-aminoadipate 6-semialdehyde + 1-piperideine-6-carboxylic acid + L-glutamate (product: product 2-aminoadipate 6-semialdehyde is further transformed to 1-piperideine-6-carboxylic acid, which may react with methylglyoxal to generate the acylated N-heterocyclic odorant 2-acetyltetrahydropyridine); Streptomyces clavuligerus [Wu 2007]
- L-lysine + 2-oxoglutarate -> 2-aminoadipate 6-semialdehyde + ?; Streptomyces clavuligerus [Wu 2007]
- L-lysine + 2-oxoglutarate -> 2-aminoadipate 6-semialdehyde + L-glutamate; [Flavobacterium] lutescens, Streptomyces clavuligerus [Fujii 2002, Yagi 1980b, Rius 1997a, Romero 1997]
- L-lysine + 2-oxoglutarate -> 2-aminoadipate 6-semialdehyde + L-glutamate (2-oxoglutarate is the only active amino acceptor); [Flavobacterium] lutescens [Soda 1968b]
- L-lysine + 2-oxoglutarate -> 2-aminoadipate 6-semialdehyde + L-glutamate (product: the product allysine is converted into the intramolecularly dehydrated form 1-piperideine 6-carboxylate); Flavobacterium fuscum, [Flavobacterium] lutescens [Soda 1968a, Soda 1971, Tanizawa 1985]
- L-lysine + 2-oxoglutarate <=> 2-aminoadipate 6-semialdehyde + L-glutamate; Mycobacterium tuberculosis, Mycobacterium tuberculosis H37Rv [Tripathi 2006, Mani Tripathi 2006]
- L-lysine + 2-oxohexanoate -> 2-aminoadipate 6-semialdehyde + 2-aminohexanoate (8.7% of the activity with 2-oxoglutarate); [Flavobacterium] lutescens [Soda 1971]
- L-lysine + 2-oxopentanoate -> 2-aminoadipate 6-semialdehyde + 2-aminopentanoate (0.46% of the activity with 2-oxoglutarate); [Flavobacterium] lutescens [Yagi 1991]
- L-lysine + 2-oxopentanoate -> 2-aminoadipate 6-semialdehyde + 2-aminopentanoate (5.3% of the activity with 2-oxoglutarate); [Flavobacterium] lutescens [Soda 1971]
- L-lysine + oxaloacetate -> 2-aminoadipate 6-semialdehyde + L-aspartate (0.46% of the activity with 2-oxoglutarate); [Flavobacterium] lutescens [Yagi 1991]
- L-lysine + oxaloacetate -> 2-aminoadipate 6-semialdehyde + L-aspartate (38% of the activity with 2-oxoglutarate); Cyberlindnera jadinii [Hammer 1992]
- L-lysine + oxaloacetate -> 2-aminoadipate 6-semialdehyde + L-aspartate (5.3% of the activity with 2-oxoglutarate); [Flavobacterium] lutescens [Soda 1971]
- L-lysine + oxaloacetate -> 2-aminoadipate 6-semialdehyde + L-aspartate (with very low efficiency); Streptomyces clavuligerus [Romero 1997]
- L-lysine + pyruvate -> 2-aminoadipate 6-semialdehyde + L-alanine (19% of the activity with 2-oxoglutarate); Cyberlindnera jadinii [Hammer 1992]
- L-lysine + pyruvate -> 2-aminoadipate 6-semialdehyde + L-alanine (4.7% of the activity with 2-oxoglutarate); [Flavobacterium] lutescens [Yagi 1991]
- L-lysine + pyruvate -> 2-aminoadipate 6-semialdehyde + L-alanine (with very low efficiency); Streptomyces clavuligerus [Romero 1997]
- L-lysine hydroxamate + 2-oxoglutarate -> ? + L-glutamate (5.1% of the activity with L-lysine); [Flavobacterium] lutescens [Yagi 1991]
- L-ornithine + 2-oxoglutarate -> 5-hydroxy-L-proline + glutamate; Sphingomonas paucimobilis, Sphingomonas paucimobilis SC 16113 [Hanson 2011]
- L-ornithine + 2-oxoglutarate -> ? + L-glutamate; [Flavobacterium] lutescens, Streptomyces clavuligerus [Soda 1968b, Romero 1997]
- L-ornithine + 2-oxoglutarate -> ? + L-glutamate (55% of the activity with L-lysine); [Flavobacterium] lutescens [Soda 1971, Yagi 1991]
- L-thialysine + 2-oxoglutarate -> ? + L-glutamate (13% of the activity with L-lysine); Cyberlindnera jadinii [Hammer 1992]
- lysine is substrate and inducer of the enzyme; products: (not stated); Streptomyces clavuligerus [Rius 1997b]
- N-alpha-benzyloxycarbonyl-L-ornithine + 2-oxoglutarate -> N-benzyloxycarbonyl-5-hydroxy-L-proline + glutamate; Sphingomonas paucimobilis, Sphingomonas paucimobilis SC 16113 [Hanson 2011]
- N-alpha-tert-butoxycarbonyl-L-ornithine + 2-oxoglutarate -> N-tert-butoxycarbonyl-5-hydroxy-L-proline + glutamate; Sphingomonas paucimobilis, Sphingomonas paucimobilis SC 16113 [Hanson 2011]
- S-(2-aminoethyl)-L-cysteine + 2-oxoglutarate -> ? + L-glutamate; [Flavobacterium] lutescens [Soda 1971]
- S-(2-aminoethyl)-L-cysteine + 2-oxoglutarate -> ? + L-glutamate (16% of the activity with L-lysine); Cyberlindnera jadinii [Hammer 1992]
- S-(2-N-acetylaminoethyl)-L-cysteine + 2-oxoglutarate -> S-(2-N-acetylaminoethyl)-2-oxopropanoic acid + L-glutamate (3.3% of the activity with L-lysine); [Flavobacterium] lutescens [Soda 1971]

Cofactors:
- pyridoxal 5'-phosphate; Mycobacterium tuberculosis [Tripathi 2006]
- pyridoxal 5'-phosphate (2 mol of pyridoxal 5'-phosphate per mol of holoenzyme); [Flavobacterium] lutescens, Cyberlindnera jadinii [Soda 1968b, Tanizawa 1985, Hammer 1992]
- pyridoxal 5'-phosphate (2 mol per mol of enzyme, one bound to subunit B, participating in catalytic reaction); [Flavobacterium] lutescens [Yagi 1980a]
- pyridoxal 5'-phosphate (Km 0.015 mM); Cyberlindnera jadinii [Hammer 1992]
- pyridoxal 5'-phosphate (Km: 0.000357 mM); [Flavobacterium] lutescens [Soda 1968b]
- pyridoxal 5'-phosphate (a pyridoxal phosphate protein); [Flavobacterium] lutescens [Soda 1968b]
- pyridoxal 5'-phosphate (at 0.015 mM); Mycobacterium tuberculosis [Reshma 2017]
- pyridoxal 5'-phosphate (dependent); Mycobacterium tuberculosis [Mani Tripathi 2006]
- pyridoxal 5'-phosphate (lysine epsilon-aminotransferase requires pyridoxal 5'-phosphate, which has a binding site at Lys300 of the Nocardia lactamdurans LAT protein as cofactor); Actinomyces sp. [Liras 2009]
- pyridoxal 5'-phosphate (required); Streptomyces clavuligerus [Wu 2007]
- pyridoxal 5'-phosphate a pyridoxal phosphate protein; [Flavobacterium] lutescens [Yagi 1980b]
- pyridoxamine 5'-phosphate (can replace pyridoxal 5'-phosphate, Km: 0.00715 mM); [Flavobacterium] lutescens [Soda 1968b]

Activators (+):
- acetate (stimulates alanine transamination, inhibits lysine transamination); [Flavobacterium] lutescens [Yoshimura 1984]
- Br- (stimulates alanine transamination, inhibits lysine transamination); [Flavobacterium] lutescens [Yoshimura 1984]
- Cl- (stimulates alanine transamination, inhibits lysine transamination); [Flavobacterium] lutescens [Yoshimura 1984]
- F- (stimulates alanine transamination, inhibits lysine transamination); [Flavobacterium] lutescens [Yoshimura 1984]
- formate (stimulates alanine transamination, inhibits lysine transamination); [Flavobacterium] lutescens [Yoshimura 1984]
- I- (stimulates alanine transamination, inhibits lysine transamination); [Flavobacterium] lutescens [Yoshimura 1984]

Inhibitors (-):
- identification of inhibitors by high throughput virtual database screening for active derivatives using a benzothiazole lead as template, structure-activity relationship analysis of potentials inhibitors, docking study, overview; Mycobacterium tuberculosis [Reshma 2017]
- incubation of the enzyme with L-lysine in the presence of high concentrations of phosphate gives an inactive form of the enzyme (semiapoenzyme), reactivation with pyridoxal 5'-phosphate; [Flavobacterium] lutescens [Soda 1968b]
- (E)-2-(2-(2-(benzo[d]thiazol-2-yl)-2-cyanovinyl)phenoxy)acetic acid; Mycobacterium tuberculosis [Reshma 2017]
- (E)-2-(4-(2-(benzo[d]thiazol-2-yl)-2-cyanovinyl)phenoxy)acetic acid; Mycobacterium tuberculosis [Reshma 2017]
- (E)-2-(benzo[d]thiazol-2-yl)-3-(1H-indol-3-yl)acrylonitrile; Mycobacterium tuberculosis [Reshma 2017]
- (E)-2-(benzo[d]thiazol-2-yl)-3-(1H-pyrrol -2-yl)acrylonitrile; Mycobacterium tuberculosis [Reshma 2017]
- (E)-2-(benzo[d]thiazol-2-yl)-3-(2,4-dihydroxyphenyl)acrylonitrile; Mycobacterium tuberculosis [Reshma 2017]
- (E)-2-(benzo[d]thiazol-2-yl)-3-(3,4,5-trimethoxyphenyl)acrylonitrile; Mycobacterium tuberculosis [Reshma 2017]
- (E)-2-(benzo[d]thiazol-2-yl)-3-(3,4-dimethoxyphenyl)acrylonitrile; Mycobacterium tuberculosis [Reshma 2017]
- (E)-2-(benzo[d]thiazol-2-yl)-3-(4-benzyloxyphenyl)acrylonitrile; Mycobacterium tuberculosis [Reshma 2017]
- (E)-2-(benzo[d]thiazol-2-yl)-3-(4-fluorophenyl)acrylonitrile; Mycobacterium tuberculosis [Reshma 2017]
- (E)-2-(benzo[d]thiazol-2-yl)-3-(4-hydroxy-3-methoxyphenyl)acrylonitrile; Mycobacterium tuberculosis [Reshma 2017]
- (E)-2-(benzo[d]thiazol-2-yl)-3-(4-hydroxyphenyl)acrylonitrile; Mycobacterium tuberculosis [Reshma 2017]
- (E)-2-(benzo[d]thiazol-2-yl)-3-(5-nitrofuran-2-yl)acrylonitrile; Mycobacterium tuberculosis [Reshma 2017]
- (E)-2-(benzo[d]thiazol-2-yl)-3-(5-nitrothiophen-2-yl)acrylonitrile; Mycobacterium tuberculosis [Reshma 2017]
- (E)-2-(benzo[d]thiazol-2-yl)-3-(furan-2-yl)acrylonitrile; Mycobacterium tuberculosis [Reshma 2017]
- (E)-2-(benzo[d]thiazol-2-yl)-3-(thiophen-2-yl)acrylonitrile; Mycobacterium tuberculosis [Reshma 2017]
- (E)-3-(5-(2-(benzo[d]thiazol-2-yl)-2-cyanovinyl)furan-2-yl)benzoic acid; Mycobacterium tuberculosis [Reshma 2017]
- (E)-3-(5-(2-(benzo[d]thiazol-2-yl)-2-cyanovinyl)thiophen-2-yl)benzoic acid; Mycobacterium tuberculosis [Reshma 2017]
- (E)-3-(benzo[d][1,3]dioxol-5-yl)-2-(benzo[d]thiazol-2-yl)acrylonitrile; Mycobacterium tuberculosis [Reshma 2017]
- (E)-4-(5-(2-(benzo[d]thiazol-2-yl)-2-cyanovinyl)furan-2-yl)benzoic acid; Mycobacterium tuberculosis [Reshma 2017]
- (E)-4-(5-(2-(benzo[d]thiazol-2-yl)-2-cyanovinyl)thiophen-2-yl)benzoic acid; Mycobacterium tuberculosis [Reshma 2017]
- (E)-4-(5-(2-(benzo[d]thiazol-2-yl)-2-cyanovinyl)thiophen-2-yl)isophthalic acid; Mycobacterium tuberculosis [Reshma 2017]
- (E)-5-(5-(2-(benzo[d]thiazol-2-yl)-2-cyanovinyl)furan-2-yl)isophthalic acid; Mycobacterium tuberculosis [Reshma 2017]
- 2,2'-oxybis[N'-[(E)-(4-fluorophenyl)methylidene]acetohydrazide] (25.6% cytotoxicity at 0.1 mM); Mycobacterium tuberculosis [Parthiban 2016]
- 2,2'-oxybis[N'-[(E)-[(3-benzyloxy)phenyl]methylidene]acetohydrazide] (26.4% cytotoxicity at 0.1 mM); Mycobacterium tuberculosis [Parthiban 2016]
- 2-[methyl[(1-methylpiperidin-2-yl)methyl]amino]-1-phenylethanol binding energy 7.23 kcal per mol; Mycobacterium tuberculosis [Dube 2008]
- 2-oxopentanedioic acid binding energy 6.48 kcal per mol; Mycobacterium tuberculosis [Dube 2008]
- 2-phenyl-4-(prop-2-yn-1-yloxy)-2,3-dihydro-1,3-thiazole-5-carboxylic acid; Mycobacterium tuberculosis [Devi 2015]
- 4-ethoxy-2-phenyl-2,3-dihydro-1,3-thiazole-5-carboxamide (protein is stabilzed in presence of the inhibitor); Mycobacterium tuberculosis [Devi 2015]
- 4-methoxy-2-(pyridin-4-yl)-2,3-dihydro-1,3-thiazole-5-carboxylic acid (at 0.05 mM, 24.87% cytotoxicity in a HEK-293 cell line); Mycobacterium tuberculosis [Devi 2015]
- 5-Aminopentanoate; [Flavobacterium] lutescens [Soda 1971]
- 5-hydroxylysine (DL-); [Flavobacterium] lutescens [Soda 1971]
- acetate (stimulates alanine transamination, inhibits lysine transamination); [Flavobacterium] lutescens [Yoshimura 1984]
- Br- (stimulates alanine transamination, inhibits lysine transamination); [Flavobacterium] lutescens [Yoshimura 1984]
- Cl- (stimulates alanine transamination, inhibits lysine transamination); [Flavobacterium] lutescens [Yoshimura 1984]
- F- (stimulates alanine transamination, inhibits lysine transamination); [Flavobacterium] lutescens [Yoshimura 1984]
- formate (stimulates alanine transamination, inhibits lysine transamination); [Flavobacterium] lutescens [Yoshimura 1984]
- I- (stimulates alanine transamination, inhibits lysine transamination); [Flavobacterium] lutescens [Yoshimura 1984]
- N-([2-[2-(3,4-dimethoxyphenyl)ethyl]-1,3-dioxo-2,3,5,6,11,11a-hexahydro-1H-imidazo[1',5':1,6]pyrido[3,4-b]indol-5-yl]methyl)-2-(4-methoxyphenyl)acetamide binding energy 10.79 kcal per mol; Mycobacterium tuberculosis [Dube 2008]
- O-(2-aminoethyl)-DL serine; [Flavobacterium] lutescens [Soda 1971]
- Phenylglyoxal (loss of activity with lysine, no effect on activity with L-alanine); [Flavobacterium] lutescens [Yoshimura 1984]
- propionate (inhibits alanine transamination and lysine transamination); [Flavobacterium] lutescens [Yoshimura 1984]

IC50:
- 0.00081 mM for 2,2'-oxybis[N'-[(E)-(4-fluorophenyl)methylidene]acetohydrazide] (pH not specified in the publication, temperature not specified in the publication); Mycobacterium tuberculosis [Parthiban 2016]
- 0.00115 mM for (E)-5-(5-(2-(benzo[d]thiazol-2-yl)-2-cyanovinyl)furan-2-yl)isophthalic acid (pH 7.2, 37°C); Mycobacterium tuberculosis [Reshma 2017]
- 0.0012 mM for 4-methoxy-2-(pyridin-4-yl)-2,3-dihydro-1,3-thiazole-5-carboxylic acid (pH 7.2, 37°C); Mycobacterium tuberculosis [Devi 2015]
- 0.0017 mM for 4-ethoxy-2-phenyl-2,3-dihydro-1,3-thiazole-5-carboxamide (pH 7.2, 37°C); Mycobacterium tuberculosis [Devi 2015]
- 0.0018 mM for 2-phenyl-4-(prop-2-yn-1-yloxy)-2,3-dihydro-1,3-thiazole-5-carboxylic acid (pH 7.2, 37°C); Mycobacterium tuberculosis [Devi 2015]
- 0.0019 mM for 2,2'-oxybis[N'-[(E)-[(3-benzyloxy)phenyl]methylidene]acetohydrazide] (pH not specified in the publication, temperature not specified in the publication); Mycobacterium tuberculosis [Parthiban 2016]
- 0.00262 mM for (E)-4-(5-(2-(benzo[d]thiazol-2-yl)-2-cyanovinyl)thiophen-2-yl)isophthalic acid (pH 7.2, 37°C); Mycobacterium tuberculosis [Reshma 2017]
- 0.00308 mM for (E)-2-(4-(2-(benzo[d]thiazol-2-yl)-2-cyanovinyl)phenoxy)acetic acid (pH 7.2, 37°C); Mycobacterium tuberculosis [Reshma 2017]
- 0.00374 mM for (E)-3-(5-(2-(benzo[d]thiazol-2-yl)-2-cyanovinyl)furan-2-yl)benzoic acid (pH 7.2, 37°C); Mycobacterium tuberculosis [Reshma 2017]
- 0.00411 mM for (E)-2-(benzo[d]thiazol-2-yl)-3-(4-fluorophenyl)acrylonitrile (pH 7.2, 37°C); Mycobacterium tuberculosis [Reshma 2017]
- 0.00573 mM for (E)-3-(5-(2-(benzo[d]thiazol-2-yl)-2-cyanovinyl)thiophen-2-yl)benzoic acid (pH 7.2, 37°C); Mycobacterium tuberculosis [Reshma 2017]
- 0.00672 mM for (E)-4-(5-(2-(benzo[d]thiazol-2-yl)-2-cyanovinyl)thiophen-2-yl)benzoic acid (pH 7.2, 37°C); Mycobacterium tuberculosis [Reshma 2017]
- 0.00783 mM for (E)-2-(benzo[d]thiazol-2-yl)-3-(4-hydroxy-3-methoxyphenyl)acrylonitrile (pH 7.2, 37°C); Mycobacterium tuberculosis [Reshma 2017]
- 0.01038 mM for (E)-2-(benzo[d]thiazol-2-yl)-3-(4-hydroxyphenyl)acrylonitrile (pH 7.2, 37°C); Mycobacterium tuberculosis [Reshma 2017]
- 0.01406 mM for (E)-4-(5-(2-(benzo[d]thiazol-2-yl)-2-cyanovinyl)furan-2-yl)benzoic acid (pH 7.2, 37°C); Mycobacterium tuberculosis [Reshma 2017]
- 0.01623 mM for (E)-2-(benzo[d]thiazol-2-yl)-3-(furan-2-yl)acrylonitrile (pH 7.2, 37°C); Mycobacterium tuberculosis [Reshma 2017]
- 0.01705 mM for (E)-2-(benzo[d]thiazol-2-yl)-3-(1H-pyrrol -2-yl)acrylonitrile (pH 7.2, 37°C); Mycobacterium tuberculosis [Reshma 2017]
- 0.01959 mM for (E)-2-(benzo[d]thiazol-2-yl)-3-(5-nitrofuran-2-yl)acrylonitrile (pH 7.2, 37°C); Mycobacterium tuberculosis [Reshma 2017]
- 0.02319 mM for (E)-2-(benzo[d]thiazol-2-yl)-3-(2,4-dihydroxyphenyl)acrylonitrile (pH 7.2, 37°C); Mycobacterium tuberculosis [Reshma 2017]
- 0.03791 mM for (E)-2-(benzo[d]thiazol-2-yl)-3-(1H-indol-3-yl)acrylonitrile (pH 7.2, 37°C); Mycobacterium tuberculosis [Reshma 2017]
- 0.04793 mM for (E)-2-(benzo[d]thiazol-2-yl)-3-(4-benzyloxyphenyl)acrylonitrile (pH 7.2, 37°C); Mycobacterium tuberculosis [Reshma 2017]
- 0.05378 mM for (E)-2-(2-(2-(benzo[d]thiazol-2-yl)-2-cyanovinyl)phenoxy)acetic acid (pH 7.2, 37°C); Mycobacterium tuberculosis [Reshma 2017]
- 0.05476 mM for (E)-2-(benzo[d]thiazol-2-yl)-3-(5-nitrothiophen-2-yl)acrylonitrile (pH 7.2, 37°C); Mycobacterium tuberculosis [Reshma 2017]
- 0.06141 mM for (E)-2-(benzo[d]thiazol-2-yl)-3-(3,4-dimethoxyphenyl)acrylonitrile (pH 7.2, 37°C); Mycobacterium tuberculosis [Reshma 2017]
- 0.06489 mM for (E)-2-(benzo[d]thiazol-2-yl)-3-(3,4,5-trimethoxyphenyl)acrylonitrile (pH 7.2, 37°C); Mycobacterium tuberculosis [Reshma 2017]
- 0.06598 mM for (E)-3-(benzo[d][1,3]dioxol-5-yl)-2-(benzo[d]thiazol-2-yl)acrylonitrile (pH 7.2, 37°C); Mycobacterium tuberculosis [Reshma 2017]
- 0.09257 mM for (E)-2-(benzo[d]thiazol-2-yl)-3-(thiophen-2-yl)acrylonitrile (pH 7.2, 37°C); Mycobacterium tuberculosis [Reshma 2017]

KM:
- 0.13 mM for 2-oxoglutarate (cosubstrate L-ornithine, pH 8.0, 37°C); [Flavobacterium] lutescens [Soda 1968b, Soda 1971]
- 0.5 mM for 2-oxoglutarate (L-lysine, pH 8.0, 37°C); [Flavobacterium] lutescens [Soda 1968b, Soda 1971]
- 1.2 mM for L-lysine; Mycobacterium tuberculosis [Mani Tripathi 2006]
- 1.2 mM for L-lysine (wild-type, pH not specified in the publication, temperature not specified in the publication); Mycobacterium tuberculosis [Tripathi 2015]
- 1.6 mM for 2-oxoglutarate (mutant E243A, pH not specified in the publication, temperature not specified in the publication); Mycobacterium tuberculosis [Tripathi 2015]
- 1.7 mM for L-lysine (mutant E243A, pH not specified in the publication, temperature not specified in the publication); Mycobacterium tuberculosis [Tripathi 2015]
- 2 mM for L-ornithine (pH 8.0, 37°C); [Flavobacterium] lutescens [Soda 1968b, Soda 1971]
- 2 mM for S-(2-aminoethyl)-L-cysteine (pH 8.0, 37°C); [Flavobacterium] lutescens [Soda 1971]
- 2.3 mM for 2-oxoglutarate; Mycobacterium tuberculosis [Mani Tripathi 2006]
- 2.3 mM for 2-oxoglutarate (wild-type, pH not specified in the publication, temperature not specified in the publication); Mycobacterium tuberculosis [Tripathi 2015]
- 2.5 mM for L-lysine (pH 8.5, 37°C); Cyberlindnera jadinii [Hammer 1992]
- 2.8 mM for L-lysine (pH 8.0, 37°C); [Flavobacterium] lutescens [Soda 1968b, Soda 1971]
- 3.8 mM for 2-oxoglutarate; Cyberlindnera jadinii [Hammer 1992]
- 3.8 mM for 2-oxoglutarate (pH 8.0, 37°C); [Flavobacterium] lutescens [Soda 1971]

kcat:
- 0.917 s-1 for L-lysine; Mycobacterium tuberculosis [Mani Tripathi 2006]
- 0.92 s-1 for L-lysine (wild-type, pH not specified in the publication, temperature not specified in the publication); Mycobacterium tuberculosis [Tripathi 2015]
- 1 s-1 for 2-oxoglutarate (mutant E243A, pH not specified in the publication, temperature not specified in the publication); Mycobacterium tuberculosis [Tripathi 2015]
- 1.17 s-1 for L-lysine (mutant E243A, pH not specified in the publication, temperature not specified in the publication); Mycobacterium tuberculosis [Tripathi 2015]
- 1.43 s-1 for 2-oxoglutarate; Mycobacterium tuberculosis [Mani Tripathi 2006]
- 1.43 s-1 for 2-oxoglutarate (wild-type, pH not specified in the publication, temperature not specified in the publication); Mycobacterium tuberculosis [Tripathi 2015]

Specific activity:
- lysine epsilon-aminotransferase activity peaks earlier than cephamycin formation in producer strains and an increase in lat copy number results in a 2- to 5fold increase of cephamycin formation, suggesting that formation of alpha-aminoadipic acid is a limiting step for cephamycin formation; Actinomyces sp. [Liras 2009]
- 0.12 µmol/min/mg (pH 7.2, 37°C, wild-type enzyme); Streptomyces clavuligerus [Wu 2007]
- 0.17 µmol/min/mg (pH 7.0, 37°C); Saccharopolyspora erythraea [Seo 2016]
- 1.78 µmol/min/mg (pH 7.2, 37°C, recombinant enzyme); Streptomyces clavuligerus [Wu 2007]
- 18.67 µmol/min/mg (pH 8.0, 37°C); [Flavobacterium] lutescens [Soda 1968b]

Function:
- comparison of active site residues of enzymes from from Saccharopolyspora erythraea NRRL 2338, Nocardia farcinica IFM 10152, and Rhodococcus jostii RHA1; Saccharopolyspora erythraea [Seo 2016]
- physiological function (Mycobacterium tuberculosis lysine-epsilon-aminotransferase (LAT) plays a crucial role in persistence and antibiotic tolerance. LAT serves as a potential target in the management of latent tuberculosis); Mycobacterium tuberculosis [Reshma 2017]
- physiological function (in enzyme deletion mutants, the expression of transcriptional regulator leucine-responsive regulatory protein LrpA and the amino acids abundance are lowered. The persistence capacity of the deletion mutant is impaired upon norfloxacin exposure under nutrient starvation); Mycobacterium tuberculosis [Duan 2016]

Expression:
- up-regulated (in a hypoxia persistent model, enzyme expression is signifcantly upregulated); Mycobacterium tuberculosis [Duan 2016]

Enzyme: EC 2.6.1.36: L-lysine 6-transaminase.
Class: Transferases > Transferring nitrogenous groups > Transaminases
Synonyms: aminotransferase, lysine 6-, L-lysine-alpha-ketoglutarate 6-aminotransferase, L-lysine-alpha-ketoglutarate aminotransferase, L-lysine-epsilon-aminotransferase, LAT, lysine 6-aminotransferase, lysine epsilon-aminotransferase, lysine epsilon-transaminase, lysine:2-ketoglutarate 6-aminotransferase, Rv3290c
BRENDA pathways: lysine metabolism
MetaCyc pathways: L-lysine degradation III; L-lysine degradation IX; L-lysine degradation VI
KEGG pathways: Lysine degradation
Protein:
- Flavobacterium fuscum, [Flavobacterium] lutescens, Cyberlindnera jadinii, Streptomyces clavuligerus, Mycobacterium tuberculosis, Mycobacterium tuberculosis H37Rv, Actinomyces sp., Sphingomonas paucimobilis, Sphingomonas paucimobilis SC 16113 [Soda 1968a, Yagi 1980a, Yagi 1980b, Hammer 1992, Yagi 1991, Rius 1997a, Rius 1997b, Khetan 2000, Romero 1997, Tripathi 2006, Liras 2009, Hanson 2011]
- IFO 3084; [Flavobacterium] lutescens [Fujii 2002, Tanizawa 1985, Yoshimura 1984, Fujii 2000]
- NRRL 3585; Streptomyces clavuligerus, Streptomyces clavuligerus NRRL 3585 [Malmberg 1995]
- i.e. Achromobacter liquidum; [Flavobacterium] lutescens [Soda 1968b, Soda 1971]
- lat (A4F7V1); Saccharopolyspora erythraea, Saccharopolyspora erythraea DSM 40517 [Seo 2016]
- lat (P9WQ77); Mycobacterium tuberculosis, Mycobacterium tuberculosis H37Rv, Mycobacterium tuberculosis ATCC 25618 [Mani Tripathi 2006, Dube 2008, Tripathi 2015, Parthiban 2016, Duan 2016, Devi 2015, Reshma 2017]
- lat (Q5XPV2); Streptomyces clavuligerus [Wu 2007]

References:
[Fujii 2002] Fujii, T.; Mukaihara, M.; Agematu, H.; Tsunekawa, H. Biotransformation of L-lysine to L-pipecolic acid catalyzed by L-lysine 6-aminotransferase and pyrroline-5-carboxylate reductase (2002), Biosci. Biotechnol. Biochem., 66, 622-627.
[Soda 1968a] Soda, K.; Misono, H.; Yamamoto, T. L-Lysine:alpha-ketoglutarate aminotransferase. I. Identification of a product, delta-1-piperideine-6-carboxylic acid (1968), Biochemistry, 7, 4102-4109.
[Soda 1968b] Soda, K.; Misono, H. L-Lysine:alpha-ketoglutarate aminotransferase. II. Purification, crystallization, and properties (1968), Biochemistry, 7, 4110-4119.
[Soda 1971] Soda, K.; Misono, H. L-Lysine-ketoglutarate aminotransferase (Acetobacter liquidum) (1971), Methods Enzymol., 17B, 222-228.
[Tanizawa 1985] Tanizawa, K.; Yoshimura, T.; Soda, K. L-Lysine transaminase from Flavobacterium lutescens (1985), Methods Enzymol., 113, 96-102.
[Yoshimura 1984] Yoshimura, T.; Tanizawa, K.; Tanaka, H.; Soda, K. The effect of carboxylates and halides on L-lysine 6-aminotransferase-catalyzed reactions (1984), J. Biochem., 95, 559-565.
[Yagi 1980a] Yagi, T.; Misono, H.; Kurihara, N.; Yamamoto, T.; Soda, K. L-Lysine: 2-oxoglutarate 6-aminotransferase. Subunit structure composed of non-identical polypeptides and pyridoxal 5-phosphate-binding subunit (1980), J. Biochem., 87, 1395-1402.
[Yagi 1980b] Yagi, T.; Yamamoto, T.; Soda, K. A novel purification procedure of L-lysine 6-aminotransferase from Flavobacterium lutescence (1980), Biochim. Biophys. Acta, 614, 63-70.
[Hammer 1992] Hammer, T.; Bode, R. Purification and characterization of an inducible L-lysine: 2-oxoglutarate 6-aminotransferase from Candida utilis (1992), J. Basic Microbiol., 32, 21-27.
[Yagi 1991] Yagi, T.; Misono, H.; Tanizawa, K.; Yoshimura, T.; Soda, K. Characterization of the half and overall reactions catalyzed by L-lysine:2-oxoglutarate 6-aminotransferase (1991), J. Biochem., 109, 61-65.
[Rius 1997a] Rius, N.; Demain, A.L. Regulation of lysine epsilon-aminotransferase by carbon source and lack of control by phosphate in Streptomyces clavuligerus (1997), Appl. Microbiol. Biotechnol., 48, 735-737.
[Malmberg 1995] Malmberg, L.H.; Hu, W.S.; Sherman, D.H. Effects of enhanced lysine epsilon-aminotransferase activity on cephamycin biosynthesis in Streptomyces clavuligerus (1995), Appl. Microbiol. Biotechnol., 44, 198-205.
[Rius 1997b] Rius, N.; Maeda, K.; Demain, A.L. Induction of L-lysine epsilon-aminotransferase by L-lysine in Streptomyces clavuligerus, producer of cephalosporins. [Erratum to document cited in CA125:326465] (1997), FEMS Microbiol. Lett., 146, 319.
[Fujii 2000] Fujii, T.; Narita, T.; Agematu, H.; Agata, N.; Isshiki, K. Characterization of L-lysine 6-aminotransferase and its structural gene from Flavobacterium lutescens IFO3084 (2000), J. Biochem., 128, 391-397.
[Khetan 2000] Khetan, A.; Hu, W.S.; Sherman, D.H. Heterogeneous distribution of lysine 6-aminotransferase during cephamycin C biosynthesis in Streptomyces clavuligerus demonstrated using green fluorescent protein as a reporter (2000), Microbiology, 146, 1869-1880.
[Romero 1997] Romero, J.; Martin, J.F.; Liras, P.; Demain, A.L.; Rius, N. Partial purification, characterization and nitrogen regulation of the lysine epsilon-aminotransferase of Streptomyces clavuligerus (1997), J. Ind. Microbiol. Biotechnol., 18, 241-246.
[Tripathi 2006] Tripathi, S.M.; Ramachandran, R. Overexpression, purification and crystallization of lysine epsilon-aminotransferase (Rv3290c) from Mycobacterium tuberculosis H37Rv (2006), Acta Crystallogr. Sect. F, F62, 572-575.
[Wu 2007] Wu, M.L.; Chen, J.H.; Ho, C.T.; Huang, T.C. Synthesis of 1-piperideine-6-carboxylic acid produced by L-lysine-epsilon-aminotransferase from the Streptomyces clavuligerus gene expressed in Escherichia coli (2007), J. Agric. Food Chem., 55, 1767-1772.
[Mani Tripathi 2006] Mani Tripathi, S.; Ramachandran, R. Direct evidence for a glutamate switch necessary for substrate recognition: crystal structures of lysine epsilon-aminotransferase (Rv3290c) from Mycobacterium tuberculosis H37Rv (2006), J. Mol. Biol., 362, 877-886.
[Dube 2008] Dube, D.; Tripathi, S.M.; Ramachandran, R. Identification of in vitro inhibitors of Mycobacterium tuberculosis lysine epsilon-aminotransferase by pharmacophore mapping and three-dimensional flexible searches (2008), Med. Chem. Res., 17, 182-188.
[Liras 2009] Liras, P.; Demain, A.L. Enzymology of beta-lactam compounds with cephem structure produced by actinomycete (2009), Methods Enzymol., 458, 401-429.
[Hanson 2011] Hanson, R.L.; Johnston, R.M.; Goldberg, S.L.; Parker, W.L.; Patel, R.N. Enzymatic preparation of 5-hydroxy-L-proline, N-Cbz-5-hydroxy-L-proline, and N-Boc-5-hydroxy-L-proline from (alpha-N-protected)-L-ornithine using a transaminase or an amine oxidase (2011), Enzyme Microb. Technol., 48, 445-453.
[Tripathi 2015] Tripathi, S.; Agarwal, A.; Ramachandran, R. Mutational analysis of Mycobacterium tuberculosis lysine epsilon-aminotransferase and inhibitor co-crystal structures, reveals distinct binding modes (2015), Biochem. Biophys. Res. Commun., 463, 154-160.
[Parthiban 2016] Parthiban, B.; Saxena, S.; Chandran, M.; Jonnalagadda, P.; Yadav, R.; Srilakshmi, R.; Perumal, Y.; Dharmarajan, S. Design and development of Mycobacterium tuberculosis lysine epsilon-aminotransferase inhibitors for latent tuberculosis infection (2016), Chem. Biol. Drug Des., 87, 265-274.
[Seo 2016] Seo, J.H.; Kim, E.M.; Chae, A.; Kim, B.G. Lysine epsilon-aminotransferases: kinetic constants, substrate specificities, and the variation in active site residues (2016), Enzyme Microb. Technol., 84, 11-16.
[Duan 2016] Duan, X.; Li, Y.; Du, Q.; Huang, Q.; Guo, S.; Xu, M.; Lin, Y.; Liu, Z.; Xie, J. Mycobacterium lysine epsilon-aminotransferase is a novel alarmone metabolism related persister gene via dysregulating the intracellular amino acid level (2016), Sci. Rep., 6, 19695.
[Devi 2015] Devi, P.; Sridevi, J.; Kakan, S.; Saxena, S.; Jeankumar, V.; Soni, V.; Anantaraju, H.; Yogeeswari, P.; Sriram, D. Discovery of novel lysine ?-aminotransferase inhibitors: An intriguing potential target for latent tuberculosis. (2015), Tuberculosis, 95, 786-794.
[Reshma 2017] Reshma, R.; Jeankumar, V.; Kapoor, N.; Saxena, S.; Bobesh, K.; Vachaspathy, A.; Kolattukudy, P.; Sriram, D. Mycobacterium tuberculosis lysine-epsilon-aminotransferase a potential target in dormancy Benzothiazole based inhibitors (2017), Bioorg. Med. Chem., 25, 2761-2771 .